Functional category: Function unknown (part 1 of 2)
Species: Bacteria and Archaea
Database: COG database 2024

Orthologous groups:
- YbjQ: Uncharacterized pentameric protein YbjQ, UPF0145 family (COG0393)
- TVP38: Uncharacterized membrane protein YdjX, related to fungal oxalate transporter, TVP38/TMEM64 family (COG0398)
- SpmB: Spore maturation protein SpmB (function unknown) (COG0700)
- YitT: Uncharacterized membrane-anchored protein YitT, contains DUF161 and DUF2179 domains (COG1284)
- BrkB: Putative virulence factor, BrkB/YihY/UPF0761 family (COG1295)
- YloU: Uncharacterized conserved protein YloU, alkaline shock protein (Asp23) family (COG1302)
- Uncharacterized coiled-coil protein, contains DUF342 domain (COG1340)
- Uncharacterized conserved protein, DUF763 domain (COG1415)
- Uncharacterized conserved protein, DUF22 domain (COG1417)
- Uncharacterized conserved membrane protein, UPF0127 family (COG1430)
- NPCBM: Uncharacterized membrane protein, contains glycosyltransferase-associated NEW3 domain (COG1470)
- Uncharacterized conserved protein, DUF498 domain (COG1504)
- Uncharacterized conserved protein, DUF501 family (COG1507)
- YhgE: Uncharacterized membrane protein YhgE, phage infection protein (PIP) family (COG1511)
- YgcG: Uncharacterized membrane protein YgcG, contains a TPM-fold domain (COG1512)
- Uncharacterized conserved protein, UPF0248 family (COG1531)
- Uncharacterized conserved protein, DUF505 domain (COG1542)
- YpuF: Predicted metal-dependent hydrolase (COG1547)
- YlxP: Stress-induced protein YlxP, DUF503 family (COG1550)
- Uncharacterized membrane protein, UPF0182 family (COG1615)
- Uncharacterized conserved protein, DUF2225 family (COG1655)
- AF1501: Uncharacterized conserved protein AF1501, DUF2226 family (COG1667)
- YaiI: Uncharacterized conserved protein YaiI, UPF0178 family (COG1671)
- Uncharacterized conserved protein, UPF0147 family (COG1698)
- YckC: Uncharacterized membrane protein YckC, RDD family (COG1714)
- YaaR: Uncharacterized conserved protein YaaR, TM1646/DUF327 family (COG1728)
- Uncharacterized metal-binding protein MJ1132, UPF0058 family (COG1745)
- Uncharacterized N-terminal domain of the transcription elongation factor GreA (COG1747)
- Uncharacterized C-terminal domain of topoisomerase IA (COG1754)
- YpbQ: Uncharacterized conserved protein YpbQ, isoprenylcysteine carboxyl methyltransferase (ICMT) family (COG1755)
- Uncharacterized conserved protein, contains N-terminal Zn-finger domain (COG1771)
- Uncharacterized conserved protein, DUF531 domain (COG1772)
- Uncharacterized conserved protein, DUF483 domain (COG1790)
- AF0785: Uncharacterized membrane protein AF0785, contains DUF389 domain (COG1808)
- Uncharacterized conserved protein/selenoprotein, DUF166 family (COG1810)
- YdfK: Uncharacterized membrane protein YqgA/YdfK, affects biofilm formation, DUF554 family (COG1811)
- Uncharacterized conserved protein, DUF356 domain (COG1844)
- Uncharacterized conserved protein (COG1849)
- Uncharacterized conserved protein, UPF0128 family (COG1851)
- YggU: Uncharacterized conserved protein YggU, UPF0235/DUF167 family (COG1872)
- Uncharacterized conserved protein, UPF0212 family (COG1885)
- Uncharacterized conserved protein, DUF211 domain (COG1888)
- Uncharacterized conserved protein AF1278, contains saccharopine dehydrogenase N-terminal (SDHN) domain (COG1915)
- Pheromone shutdown protein TraB, contains GTxH motif (function unknown) (COG1916)
- Uncharacterized conserved protein, DUF473 domain (COG1935)
- YvlD: Uncharacterized membrane protein YvlD, DUF360 family (COG1950)
- Uncharacterized membrane protein (COG1967)
- Uncharacterized conserved protein, DUF362 family (COG2006)
- Uncharacterized conserved protein, contains DUF4213 and DUF364 domains (COG2014)
- Uncharacterized conserved protein, DUF366 domain (COG2029)
- Uncharacterized membrane protein, DUF131 family (COG2034)
- Uncharacterized conserved protein, DUF169 family (COG2043)
- Uncharacterized conserved protein, UPF0216 family (COG2083)
- Uncharacterized conserved protein, DUF371 domain (COG2090)
- Uncharacterized radical SAM domain-containing protein (COG2108)
- Uncharacterized conserved protein, lysophospholipid acyltransferase (LPLAT) superfamily (COG2121)
- Uncharacterized conserved protein, UPF0280 family, ApbE superfamily (COG2122)
- YuzA: Uncharacterized membrane protein YuzA, DUF378 family (COG2155)
- Uncharacterized membrane protein, DUF373 family (COG2237)
- Uncharacterized membrane protein, contains DUF996 domain (COG2245)
- DoxX: Uncharacterized membrane protein YphA, DoxX/SURF4 family (COG2259)
- Alpha-E: Uncharacterized conserved protein, Alpha-E superfamily (COG2307)
- YeiB: Uncharacterized membrane protein YeiB (COG2311)
- YcaP: Uncharacterized membrane protein YcaP, DUF421 family (COG2323)
- Uncharacterized conserved protein, DUF427 family (COG2343)
- SpoVS: Stage V sporulation protein SpoVS, predicted DNA-binding, AlbA superfamily (COG2359)
- Uncharacterized membrane protein, Fun14 family (COG2383)
- Uncharacterized metal-binding protein, DUF2227 family (COG2389)
- Uncharacterized conserved protein, DUF424 domain (COG2412)
- ViaA: Uncharacterized conserved protein, contains a von Willebrand factor type A (vWA) domain (COG2425)
- Uncharacterized membrane protein (COG2426)
- Uncharacterized conserved protein, DUF432 domain (COG2430)
- Uncharacterized conserved protein, DUF2304 domain (COG2456)
- Uncharacterized conserved protein, DUF447 domain (COG2457)
- Uncharacterized conserved protein (COG2604)
- YeaL: Uncharacterized membrane protein, DUF441 family (COG2707)
- YjiN: Uncharacterized membrane-anchored protein YjiN, DUF445 family (COG2733)
- Uncharacterized Fe-S cluster protein (COG2768)
- LON/PUA: Uncharacterized conserved protein, LON_N-like domain, ASCH/PUA-like superfamily (COG2802)
- Uncharacterized conserved protein, DUF452 domain (COG2830)
- YbaN: Uncharacterized membrane protein YbaN, DUF454 family (COG2832)
- Uncharacterized protein, contains ferritin-like DUF455 domain (COG2833)
- DsbD: Uncharacterized membrane protein, DsbD domain (COG2836)
- YdcH: Uncharacterized conserved protein YdcH, DUF465 family (COG2841)
- YeiH: Uncharacterized membrane protein YeiH, induced by redox stress, UPF0324 family (COG2855)
- YqhA: Uncharacterized membrane protein YqhA related to peroxide resistance, UPF0114 family (COG2862)
- YbdD: Uncharacterized short protein YbdD, DUF466 family (COG2879)
- SlyX: Uncharacterized coiled-coil protein SlyX (sensitive to lysis X) (COG2900)
- Smg: Uncharacterized conserved protein Smg, DUF494 family (COG2922)
- YeeX: Uncharacterized conserved protein YeeX, DUF496 family (COG2926)
- Uncharacterized membrane protein, DUF502 domain (COG2928)
- Uncharacterized conserved protein, DUF507 domain (COG2952)
- YebE: Uncharacterized membrane protein YebE, DUF533 family (COG2979)
- VirK: Outer membrane protein VirK/YbjX involved in antimicrobial peptide resistance, DUF535 family (COG2990)
- YfbU: Uncharacterized conserved protein YfbU, UPF0304 family (COG3013)
- Uncharacterized conserved protein (COG3014)
- Uncharacterized metal-binding protein, DUF411 family (COG3019)
- YajG: Uncharacterized lipoprotein YajG (COG3056)
- YjaG: Uncharacterized conserved protein YjaG, DUF416 family (COG3068)
- HemYx: Uncharacterized protein HemY, contains HemY_N domain and TPR repeats (unrelated to protoporphyrinogen oxidase HemY) (COG3071)
- YejL: Uncharacterized conserved protein YejL, UPF0352 family (COG3082)
- YihD: Uncharacterized conserved protein YihD, DUF1040 family (COG3084)
- YheU: Uncharacterized conserved protein YheU, UPF0270 family (COG3089)
- YfbV: Uncharacterized membrane protein YfbV, UPF0208 family (COG3092)
- SirB2: Uncharacterized membrane protein SirB2 (COG3094)
- YqcC: Uncharacterized conserved protein YqcC, DUF446 family (COG3098)
- YciU: Uncharacterized conserved protein YciU, UPF0263 family (COG3099)
- YcgL: Uncharacterized conserved protein YcgL, UPF0745 family (COG3100)
- YaiL: Uncharacterized conserved protein YaiL, DUF2058 family (COG3122)
- YceH: Uncharacterized conserved protein YceH, UPF0502 family (COG3132)
- YcfJ: Uncharacterized conserved protein YcfJ, contains glycine zipper 2TM domain (COG3134)
- GlpM: Dual-topology membrane protein YdgC, GlpM family (COG3136)
- YeaC: Uncharacterized conserved protein YeaC, DUF1315 family (COG3139)
- YoaH: Uncharacterized conserved protein YoaH, UPF0181 family (COG3140)
- YqiB: Uncharacterized conserved protein YqiB, DUF1249 family (COG3151)
- YhaH: Uncharacterized membrane protein YhaH, DUF805 family (COG3152)
- YigA: Uncharacterized conserved protein YigA, DUF484 family (COG3159)
- YjcH: Membrane protein potentially involved in acetate utilization, DUF485 family (COG3162)
- Uncharacterized membrane protein, DMT/DUF486 family (COG3169)
- Uncharacterized conserved protein, contains DUF2059 domain (COG3184)
- YeaO: Uncharacterized conserved protein YeaO, DUF488 family (COG3189)
- Uncharacterized membrane protein, DUF2061 family (COG3205)
- Uncharacterized conserved protein, DUF2062 family (COG3216)
- Uncharacterized conserved protein, DUF2063 family (COG3219)
- Uncharacterized conserved protein, UPF0276 family (COG3220)
- Uncharacterized conserved protein, glycosyltransferase A (GT-A) superfamily, DUF2064 family (COG3222)
- YfaT: Uncharacterized conserved protein YfaT, DUF1175 family (COG3234)
- YjeT: Uncharacterized conserved protein YjeT, DUF2065 family (COG3242)
- Uncharacterized conserved protein, DUF849 family (COG3246)
- Uncharacterized conserved protein, DUF2066 domain (COG3249)
- Uncharacterized conserved protein, related to short-chain dehydrogenases (COG3268)
- YbgA: Uncharacterized conserved protein YbgA, DUF1722 family (COG3272)
- Uncharacterized conserved protein, DUF2067 domain (COG3286)
- Uncharacterized conserved protein, PKD repeat domain (COG3291)
- Uncharacterized conserved protein, contains PepSY-associated TM helix domain (COG3295)
- YccF: Uncharacterized membrane protein YccF, DUF307 family (COG3304)
- Uncharacterized membrane protein, DUF2127 family (COG3305)
- Uncharacterized membrane protein, DUF2069 domain (COG3308)
- Uncharacterized conserved protein, DUF1415 family (COG3310)
- YsdA: Uncharacterized membrane protein YsdA, DUF1294 family (COG3326)
- Uncharacterized conserved protein BH1414 (COG3330)
- YkvA: Uncharacterized membrane protein YkvA, DUF1232 family (COG3339)
- Uncharacterized conserved protein, DUF1684 family (COG3358)
- YqjF: Uncharacterized conserved protein YqjF, DUF2071 family (COG3361)
- Uncharacterized conserved protein, DUF2073 family (COG3365)
- Uncharacterized membrane protein (COG3366)
- Uncharacterized conserved protein, contains Zn-finger domain of CDGSH type (COG3369)
- Uncharacterized membrane protein (COG3371)
- Uncharacterized membrane protein (COG3374)
- YunC: Uncharacterized conserved protein YunC, DUF1805 family (COG3377)
- Uncharacterized conserved protein (COG3399)
- YdbS: Uncharacterized membrane protein YdbS, contains bPH2 (bacterial pleckstrin homology) domain (COG3402)
- BH3996: Uncharacterized conserved protein, DUF2075 family (COG3410)
- Uncharacterized conserved protein, DUF2076 domain (COG3416)
- YegP: Uncharacterized conserved protein YegP, UPF0339 family (COG3422)
- YdbT: Uncharacterized membrane protein YdbT, contains bPH2 (bacterial pleckstrin homology) domain (COG3428)
- Uncharacterized membrane protein, DUF373 family (COG3431)
- Uncharacterized conserved protein, DUF302 family (COG3439)
- Uncharacterized conserved protein (COG3461)
- TM0315: Uncharacterized protein, contains short C-terminal (SHOCT) domain (COG3462)
- Uncharacterized membrane protein (COG3463)
- YwgA: Uncharacterized conserved protein YwgA (COG3465)
- Predicted secreted (periplasmic) protein (COG3471)
- Uncharacterized conserved protein domain, often C-terminal to DUF262 (COG3472)
- IrpA: Imelysin-like iron-regulated protein IrpA, duplicated M75 peptidase-like domain (COG3487)
- Uncharacterized conserved protein, DUF1513 domain (COG3490)
- Uncharacterized conserved protein, DUF1244 family (COG3492)
- Uncharacterized conserved protein, DUF3299 family (COG3495)
- Uncharacterized conserved protein, DUF1365 family (COG3496)
- Uncharacterized conserved protein, DUF952 family (COG3502)
- Ree1: Regulation of enolase protein 1 (function unknown), concanavalin A-like superfamily (COG3506)
- Uncharacterized conserved protein, DUF3820 family (COG3530)
- Uncharacterized conserved protein, DUF917 family (COG3535)
- Uncharacterized conserved protein, DUF1284 domain (COG3543)
- Uncharacterized conserved protein (COG3551)
- CoxE: Uncharacterized protein CoxE, contains von Willebrand factor type A (vWA) domain (COG3552)
- Uncharacterized conserved protein, DUF2218 domain (COG3553)
- Uncharacterized membrane protein (COG3556)
- Uncharacterized conserved protein, nuclear transport factor 2 (NTF2) superfamily (COG3558)
- Uncharacterized conserved protein, DUF779 family (COG3564)
- Uncharacterized conserved protein, DUF2213 domain (COG3566)
- Uncharacterized conserved protein, DUF1073 domain (COG3567)
- 3D: 3D (Asp-Asp-Asp) domain, usually in lytic transglycosylases (COG3584)
- YjdI: Uncharacterized Fe-S cluster protein YjdI (COG3592)
- YvlB: Uncharacterized conserved protein YvlB, contains  DUF4097 and DUF4098 domains (COG3595)
- Uncharacterized conserved protein, DUF697 family (COG3597)
- Predicted DNA-binding protein AF1194, contains HTH domain, DUF2240 family (COG3612)
- YoaK: Uncharacterized membrane protein YoaK, UPF0700 family (COG3619)
- Uncharacterized conserved protein, DUF2239 domain (COG3644)
- Uncharacterized membrane protein (COG3650)
- Uncharacterized conserved protein, DUF2237 family (COG3651)
- Predicted outer membrane protein, contains DUF4142 domain (COG3652)
- Predicted periplasmic protein, DUF2271 domain (COG3656)
- YcgI: Uncharacterized conserved protein YcgI, DUF1989 family (COG3665)
- Uncharacterized membrane protein (COG3671)
- Uncharacterized conserved protein, PA2063/DUF2235 family (COG3673)
- Uncharacterized protein, contains GIY-YIG domain (COG3680)
- Uncharacterized conserved protein, MAPEG superfamily (COG3686)
- YcgQ: Uncharacterized membrane protein YcgQ,  UPF0703/DUF1980 family (COG3689)
- YfcZ: Uncharacterized conserved protein YfcZ, UPF0381/DUF406 family (COG3691)
- YifN: Uncharacterized conserved protein YifN, PemK superfamily (COG3692)
- YigE: Uncharacterized conserved protein YigE, DUF2233 family (COG3698)
- AhpA: Uncharacterized membrane protein Smp affecting hemolysin expression (COG3726)
- TraB: Uncharacterized conserved protein YbaP, TraB family (COG3735)
- Uncharacterized protein, contains Mth938-like domain (COG3737)
- YiijF: Uncharacterized conserved protein YijF, DUF1287 family (COG3738)
- YoaT: Uncharacterized membrane protein YoaT, DUF817 family (COG3739)
- Uncharacterized membrane protein (COG3748)
- Uncharacterized conserved protein, DUF934 family (COG3749)
- YidB: Uncharacterized conserved protein YidB, DUF937 family (COG3753)
- YecT: Uncharacterized conserved protein YecT, DUF1311 family (COG3755)
- YdaU: Uncharacterized conserved protein YdaU, DUF1376 family (COG3756)
- Ves: Various environmental stresses-induced protein Ves (function unknown) (COG3758)
- Uncharacterized membrane protein, DUF1304 domain (COG3759)
- YneF: Uncharacterized conserved protein YneF, UPF0154 family (COG3763)
- YjfL: Uncharacterized membrane protein YjfL, UPF0719 family (COG3766)
- Uncharacterized low-complexity protein (COG3767)
- YcjF: Uncharacterized membrane protein YcjF, UPF0283 family (COG3768)
- YhhL: Uncharacterized conserved protein YhhL, DUF1145 family (COG3776)
- YegJ: Uncharacterized conserved protein YegJ, DUF2314 family (COG3779)
- Uncharacterized conserved protein, DUF1853 domain (COG3782)
- YdbL: Uncharacterized conserved protein YdbL, DUF1318 family (COG3784)
- YhbP: Uncharacterized conserved protein YhbP, UPF0306 family (COG3787)
- YecN: Uncharacterized membrane protein YecN, MAPEG domain (COG3788)
- YjfI: Uncharacterized conserved protein YjfI, DUF2170 family (COG3789)
- YbgE: Predicted membrane protein, encoded in cydAB operon (COG3790)
- Uncharacterized conserved protein (COG3791)
- Uncharacterized conserved protein, DUF596 domain (COG3792)
- Uncharacterized conserved protein, DUF1697 family (COG3797)
- Uncharacterized conserved protein, DUF2171 domain (COG3798)
- GguC: Uncharacterized conserved protein GguC, FAA hydrolase family (COG3802)
- Uncharacterized conserved protein, DUF924 family (COG3803)
- Uncharacterized conserved protein (COG3804)
- SH3: SH3-like domain (COG3807)
- Uncharacterized conserved protein, DUF1993 domain (COG3812)
- Uncharacterized conserved protein, DUF1272 domain (COG3813)
- Uncharacterized membrane protein (COG3815)
- Uncharacterized membrane protein (COG3817)
- Uncharacterized membrane protein (COG3819)
- Uncharacterized membrane protein, DUF2157 domain (COG3821)
- CoxE2: Uncharacterized CoxE-like protein,  contains von Willebrand factor type A (vWA) domain (COG3825)
- Uncharacterized conserved protein, cupin superfamily (COG3837)
- Sbp: Small basic protein Sbp (function unknown), DUF1290 domain (COG3856)
- Uncharacterized conserved protein, DUF2087 family (COG3860)
- YsnF: Stress response protein YsnF (function unknown) (COG3861)
- YycO: Uncharacterized conserved protein YycO, NlpC/P60 family (COG3863)
- YzzA: General stress protein 26 (function unknown) (COG3871)
- YqhQ: Uncharacterized conserved protein YqhQ, DUF1385 family (COG3872)
- YwqG: Uncharacterized conserved protein YwqG, DUF1963 family (COG3878)
- YlxW: Uncharacterized conserved protein YlxW, UPF0749 family (COG3879)
- YrrD: Uncharacterized conserved protein YrrD, contains PRC-barrel domain (COG3881)
- CwlO1: Uncharacterized N-terminal coiled-coil domain of peptidoglycan hydrolase CwlO (COG3883)
- Uncharacterized 2Fe-2S and 4Fe-4S clusters-containing protein, contains DUF4445 domain (COG3894)
- HemYx: Uncharacterized protein HemY, contains HemY_N domain and TPR repeats (unrelated to HemY-type protoporphyrinogen oxidase) (COG3898)
- Predicted periplasmic protein (COG3900)
- Predicted periplasmic protein (COG3904)
- YrzB: Uncharacterized conserved protein YrzB, UPF0473 family (COG3906)
- Uncharacterized conserved protein, DUF2093 domain (COG3908)
- Uncharacterized membrane protein (COG3918)
- Uncharacterized conserved protein, contains Extensin-like_C domain (COG3921)
- YhdT: Uncharacterized membrane protein YhdT (COG3924)
- RhuM: Uncharacterized protein RhuM, Salmonella virulence factor (COG3943)
- YkvI: Uncharacterized membrane protein YkvI (COG3949)
- Uncharacterized conserved protein (COG4001)
- Uncharacterized conserved protein, DUF2095 family (COG4003)
- Uncharacterized protein, contains DUF5611 domain (COG4004)
- Uncharacterized conserved protein, DUF749 domain (COG4009)
- Uncharacterized conserved protein, DUF2096 domain (COG4010)
- Uncharacterized conserved protein, DUF2097 domain (COG4013)
- Uncharacterized protein MTH814, DUF2098 family (COG4014)
- Uncharacterized conserved protein, DUF2099 domain (COG4022)
- Uncharacterized conserved protein MJ0498 (COG4029)
- Uncharacterized metal-binding protein, DUF2103 family (COG4031)
- Uncharacterized conserved protein MJ0453 (COG4033)
- Uncharacterized conserved protein, DUF1152 domain (COG4034)
- Uncharacterized conserved protein, DUF2110 domain (COG4044)
- Uncharacterized protein, contains DUF1512 domain (COG4046)
- Uncharacterized conserved protein, DUF2111 domain (COG4048)
- Uncharacterized conserved protein MJ0404, methanogenesis marker protein 5, DUF2112 domain (COG4050)
- Uncharacterized conserved protein MJ0802, methanogenesis marker protein 17, contains DUF2113 domain (COG4051)
- Uncharacterized conserved protein (COG4053)
- Uncharacterized conserved protein MJ1451 (COG4065)
- Uncharacterized conserved protein MTH_811, UPF0305 family (COG4066)
- Uncharacterized conserved protein PA1768 (COG4067)
